Pathway: protoporphyrin-IX biosynthesis
Organism: Burkholderia mallei (strain ATCC 23344)

Class: Porphyrin-containing compound metabolism

Sub-pathway: 5-aminolevulinate from L-glutamyl-tRNA(Glu)
Step 1 of 2: Glutamyl-tRNA reductase, gene hemA (BMAA0505), UniProt Q62DF2, EC 1.2.1.70
  (S)-4-amino-5-oxopentanoate + tRNA(Glu) + NADP(+) = L-glutamyl-tRNA(Glu) + NADPH + H(+) [RHEA:12344]
  Evidence for the pathway: by sequence model
Step 2 of 2: Glutamate-1-semialdehyde 2,1-aminomutase, gene hemL (BMA2142), UniProt Q62HV8, EC 5.4.3.8
  (S)-4-amino-5-oxopentanoate = 5-aminolevulinate [RHEA:14265]
  Cofactors: pyridoxal 5'-phosphate
  Location: Cytoplasm
  Evidence for the pathway: by sequence model

Sub-pathway: coproporphyrinogen-III from 5-aminolevulinate
Step 2 of 4: Porphobilinogen deaminase, gene hemC (BMA0730), UniProt Q62LC0, EC 2.5.1.61
  4 porphobilinogen + H2O = hydroxymethylbilane + 4 NH4(+) [RHEA:13185]
  Cofactors: dipyrromethane
  Evidence for the pathway: by sequence model

Sub-pathway: protoporphyrinogen-IX from coproporphyrinogen-III (O2 route)
Step 1 of 1: Oxygen-dependent coproporphyrinogen-III oxidase, gene hemF (BMA1886), UniProt Q62II8, EC 1.3.3.3
  coproporphyrinogen III + O2 + 2 H(+) = protoporphyrinogen IX + 2 CO2 + 2 H2O [RHEA:18257]
  Cofactors: a divalent metal cation
  Location: Cytoplasm
  Evidence for the pathway: by sequence model
